Reaction: Isonicotinoyl radical + NADP+ <=> Isonicotinoyl-NADP adduct
KEGG reaction R11909

Equation
Isonicotinoyl radical + NADP+ <=> Isonicotinoyl-NADP adduct

Compounds
  NADP+ (C00006, C21H29N7O17P3)
  Isonicotinoyl radical (C21754, C6H4NO)
  Isonicotinoyl-NADP adduct (C21760, C27H33N8O18P3)

Pathways
  Drug metabolism - other enzymes (map00983)

Comment
  non-enzymatic
